Lrrfip1 (MGI:MGI:1342770)
Organism: Mus musculus
Type: Gene Ontology causal activity model

Annotated activities:
- Lrrfip1 acts causally upstream of or within positive regulation of canonical NF-kappaB signal transduction [PMID 19265123]
- Lrrfip1 has protein binding; input Flii [PMID 19265123]
- Lrrfip1 has protein binding; input Myd88 [PMID 19265123]